Text mining of the figure suggests these Homo sapiens genes: CCK, CCKAR, CACNA1B, HK2, FKBP5, FOXO1, PTEN, FOXO3, RIPK1, SMAD2

Caption: (A) The schematic representation illustrating the physiology and key ceRNAs involved in impaired insulin secretion of HFD β-cell. mRNAs are colored in red, miRNAs are colored in green, and lncRNAs are colored in blue. The expression change in HFD mice were indicated with arrows. Created with BioRender.com. (B) The diagrammatic representation depicted an overview of LncRNA/miRNA-mRNA change toward increased β-cell mass of HFD mice. mRNAs are colored in red, miRNAs are colored in green, and lncRNA is colored in blue. The expression change in HFD mice were indicated with arrows. Created with BioRender.com
Paper: Whole transcriptome sequencing analyses of islets reveal ncRNA regulatory networks underlying impaired insulin secretion and increased β-cell mass in high fat diet-induced diabetes mellitus. Jinfang Ma, et al. PLoS One. 2024;19(4). PMC10984535, F6
Pathway figure: Pathway dynamics of islets during diabetes progression
